NHS (Homo sapiens): relations recorded in PhosphoSitePlus

NHS has its phosphorylation controlled by CHEK1 [PMID 18669648, 21851590, 23186163, 23312004, 23911959, 27251275].